Allantoin Degradation (Anaerobic) (SMP0002064, PW002050)

Organism: Escherichia coli
Category: Metabolite Pathway / Metabolic

Summary
Allantoin can be degraded in anaerobic conditions. The first step involves allantoin being degraded by an allantoinase resulting in an allantoate. This compound in turn is metabolized by reacting with water and 2 hydrogen ions through an allantoate amidohydrolase resulting in the release of a carbon dioxide, ammonium and an S-ureidoglycine. The latter compund is further degrades through a S-ureidoglycine aminohydrolase resulting in the release of an ammonium and an S-ureidoglycolate. S-ureidoglycolate can be metabolized into oxalurate by two different reactions. The first reactions involves a NAD driven ureidoglycolate dehydrogenase resulting in the release of a hydrogen ion , an NADH and a oxalurate. On the other hand S-ureidoglycolate can react with NADP resulting in the release of an NADPH, a hydroge ion and an oxalurate. It is hypothesized that oxalurate can interact with a phosphate and release a a carbamoyl phosphate and an oxamate. The carbamoyl phosphate can be further degraded by reacting with an ADP, and a hydrogen ion through a carbamate kinase resulting in the release of an ammonium , ATP and carbon dioxide

Proteins
conserved protein (allE, P75713); putative carbonate kinase (ybcF, P37306); Allantoate amidohydrolase (allC, P77425); Ureidoglycolate dehydrogenase (allD, P77555); Allantoinase (allB, P77671)

Metabolites
(S)-(+)-allantoin; (S)-Ureidoglycolic acid; Adenosine diphosphate; Adenosine triphosphate; Allantoic acid; Ammonium; Carbamoyl phosphate; Carbon dioxide; Hydrogen Ion; NAD; NADH; NADP; NADPH; Oxalureate; Oxamate; Phosphate; S-ureidoglycine; Water

Reactions
1. Water + (S)-(+)-allantoin => Hydrogen Ion + Allantoic acid; catalysed by Allantoinase (allB); EC 3.5.2.5
2. Water + 2 Hydrogen Ion + Allantoic acid => S-ureidoglycine + Ammonium + Carbon dioxide; catalysed by Allantoate amidohydrolase (allC); EC 3.5.3.-
3. S-ureidoglycine + Water => Ammonium + (S)-Ureidoglycolic acid; catalysed by conserved protein (allE); EC 3.5.3.26
4. NAD + (S)-Ureidoglycolic acid => NADH + Hydrogen Ion + Oxalureate; catalysed by ureidoglycolate dehydrogenase (allD); EC 1.1.1.350
5. Oxalureate + Phosphate => Oxamate + Carbamoyl phosphate
6. Adenosine diphosphate + 2 Hydrogen Ion + Carbamoyl phosphate => Ammonium + Carbon dioxide + Adenosine triphosphate; catalysed by putative carbonate kinase (ybcF); EC 2.7.2.2
7. NADP + (S)-Ureidoglycolic acid => Hydrogen Ion + NADPH + Oxalureate

References
PMID 10601204, PMID 9278503, PMID 16738553, PMID 2644189